MNXR176801: RXN-4282.c

Reaction: cycloartenol (MNXM1364405) + 2 NAD(P)H (MNXM162231) = 2 NAD(P) (MNXM137) + cycloartanol (MNXM9915)
Not balanced or not checked.

The same reaction in each source database:
- ModelSEED rxn23914 (RXN-4282.c): Cycloartenol + 2 NADH-P-OR-NOP = 24(25)-dihydrocycloartenol + 2 NAD-P-OR-NOP
